CD69: pathway-derived functional interactions
Reactome functional interaction network. Organism: Homo sapiens.

CD69 is acted on by [expression control] ATF3, EGR1, EGR3, FOS, JUN, NFKB1.